membrane fusion protein, multidrug efflux system
KEGG ortholog K18302
Symbol: mexJ

[Modules]
  Multidrug resistance, efflux pump MexJK-OprM (M00642)

[Functional classification]
  KEGG Orthology (KO) > Brite Hierarchies > Protein families: signaling and cellular processes > Transporters
  KEGG Orthology (KO) > Brite Hierarchies > Protein families: signaling and cellular processes > Antimicrobial resistance genes
  Transporters > Other transporters > Accessory factors involved in transport
  Antimicrobial resistance genes > Gene sets > Multipdrug resistance modules > Multidrug resistance, efflux pump MexJK-OprM

[Genes in model organisms]
  Pseudomonas aeruginosa PAO1: PA3677

[Cross-references]
  COG: COG0845
  TC: 8.A.1 2.A.6.2

[References]
  Chuanchuen R et al. The MexJK efflux pump of Pseudomonas aeruginosa requires OprM for antibiotic efflux but not for efflux of triclosan. J Bacteriol 184:5036-44 (2002) PMID:12193619
  Depardieu F et al. Modes and modulations of antibiotic resistance gene expression. Clin Microbiol Rev 20:79-114 (2007) PMID:17223624
